Organism: Mus musculus

Receptors in cell-cell communication lists:
Adrb2 (Beta-2 adrenergic receptor): listed by OmniPath ligrecextra
E9QK53: listed by OmniPath ligrecextra
Erbb2 (Receptor tyrosine-protein kinase erbB-2): listed by OmniPath ligrecextra
Ldlr (Low-density lipoprotein receptor): listed by OmniPath ligrecextra
Smad3 (SMAD family member 3): listed by OmniPath ligrecextra
Tgfbr1 (TGF-beta receptor type-1): listed by OmniPath ligrecextra
Tgfbr2 (TGF-beta receptor type-2): listed by OmniPath ligrecextra
Tlr4 (Toll-like receptor 4): listed by OmniPath ligrecextra

Ligand: Ubc
Protein name: Polyubiquitin-C